Curated chemical-gene interactions, Comparative Toxicogenomics Database
Organism: Mus musculus

Interactions in context:
- [ABCC1 gene mutant form results in increased hydroxylation of Testosterone] which results in increased chemical synthesis of the compound (PMID 22522787)

Compound: 16-hydroxytestosterone (MeSH C045261)
